Ortholog: dolichol kinase
KEGG ortholog K00902
Symbol: DOLK
EC: 2.7.1.108

[Reactions catalysed]
* CTP + Dolichol <=> CDP + Dolichyl phosphate (R01018)

[Pathways]
* N-Glycan biosynthesis (map00510)
* Metabolic pathways (map01100)

[Diseases]
* Congenital disorders of glycosylation type I (H00118)

[Functional classification]
* Enzymes > 2. Transferases > 2.7  Transferring phosphorus-containing groups > 2.7.1  Phosphotransferases with an alcohol group as acceptor > 2.7.1.108  dolichol kinase

[Genes in model organisms]
* Homo sapiens (human): DOLK
* Mus musculus (house mouse): Dolk
* Drosophila melanogaster (fruit fly): Dolk
* Caenorhabditis elegans (nematode): dolk-1
* Saccharomyces cerevisiae (budding yeast): SEC59
* Arabidopsis thaliana (thale cress): AT3G45040
* Rattus norvegicus (rat): Dolk
* Danio rerio (zebrafish): dolk
* Schizosaccharomyces pombe (fission yeast): sec59
* Oryza sativa japonica (Japanese rice): 4328285

[Cross-references]
* COG: COG0170
* GO: 0004168

[References]
* Fernandez F et al. Expression and characterization of a human cDNA that complements the temperature-sensitive defect in dolichol kinase activity in the yeast sec59-1 mutant: the enzymatic phosphorylation of dolichol and diacylglycerol are catalyzed by separate CTP-mediated kinase activities in Saccharomyces cerevisiae. Glycobiology 12:555-62 (2002) doi:10.1093/glycob/cwf068
